CDCA5
Organism: Homo sapiens
Identifier: Q96FF9
Protein name: Sororin

Regulation collected from pathway and interaction resources:
1. SMC3 (Structural maintenance of chromosomes protein 3) activates CDCA5 [HINT, KEGG-MEDICUS, Wang; PMID 15837422, 17349791, 21111234, 26496610]
2. AURKB (Aurora kinase B) inhibits CDCA5 [HPRD, PhosphoSite, SIGNOR, iPTMnet, phosphoELM; PMID 20551060, 21878504, 23901111]
3. CDK1 (Cyclin-dependent kinase 1) inhibits CDCA5 [HINT, HPRD, PhosphoSite, SIGNOR, Sparser, iPTMnet, phosphoELM; PMID 21987589, 23901111, 32759885]
4. PLK1 (Serine/threonine-protein kinase PLK1) inhibits (majority of sources) or activates CDCA5 [PhosphoSite, SIGNOR, Wang; PMID 23901111]
5. Signalling regulators without a cited paper, each acts on CDCA5: MAPK1, MAPK3 [HPRD, PhosphoSite, iPTMnet, phosphoELM]
6. Signalling regulators without a cited paper, each activates CDCA5: PDS5A+PDS5B+WAPL [KEGG-MEDICUS]; STK38 [PhosphoNetworks, Wang]
7. E2F4 (Transcription factor E2F4) regulates transcription of CDCA5 [ENCODE-proximal, HTRIdb, PAZAR, ReMap, DoRothEA confidence B; PMID 17531812]
8. hsa-miR-331 targets the mRNA of CDCA5 [miRecords; PMID 19996289]
9. Phosphorylation at Ser21 by CDK1 [HPRD, PhosphoSite, Sparser, phosphoELM; PMID 32759885]
10. Phosphorylation at Ser33 by CDK1 [PhosphoSite, SIGNOR; PMID 23901111]; AURKB [PhosphoSite, SIGNOR; PMID 23901111]
11. Phosphorylation at Thr48 by CDK1 [PhosphoSite]
12. Phosphorylation at Ser75 by CDK1 [HPRD, PhosphoSite, phosphoELM]
13. Phosphorylation at Ser79 by CDK1 [PhosphoSite]; AURKB [PhosphoSite]; MAPK3 [HPRD, PhosphoSite, phosphoELM]; MAPK1 [HPRD, PhosphoSite, phosphoELM]
14. Phosphorylation at Ser83 by CDK1 [PhosphoSite, SIGNOR; PMID 23901111]; AURKB [HPRD, PhosphoSite, SIGNOR, phosphoELM; PMID 23901111]
15. Phosphorylation at Thr111 by CDK1 [PhosphoSite]; AURKB [PhosphoSite]
16. Phosphorylation at Thr115 by CDK1 [PhosphoSite]; AURKB [PhosphoSite]; PLK1 [PhosphoSite]
17. Phosphorylation at Ser126 by CDK1 [PhosphoSite, SIGNOR; PMID 23901111]; AURKB [PhosphoSite, SIGNOR; PMID 23901111]
18. Phosphorylation at Ser139 by CDK1 [PhosphoSite, SIGNOR; PMID 23901111]; AURKB [PhosphoSite, SIGNOR; PMID 23901111]
19. Phosphorylation at Thr151 by CDK1 [PhosphoSite, SIGNOR; PMID 23901111]; AURKB [PhosphoSite, SIGNOR; PMID 23901111]; PLK1 [PhosphoSite, SIGNOR; PMID 23901111]
20. Phosphorylation at Thr159 by CDK1 [PhosphoSite, Sparser, phosphoELM; PMID 32759885]; AURKB [PhosphoSite]
21. Phosphorylation at Ser164 by CDK1 [PhosphoSite, SIGNOR; PMID 23901111]; AURKB [PhosphoSite, SIGNOR; PMID 23901111]
22. Phosphorylation at Ser181 by CDK1 [PhosphoSite]
23. Phosphorylation at Ser209 by CDK1 [PhosphoSite]; MAPK3 [HPRD, PhosphoSite, phosphoELM]; MAPK1 [HPRD, PhosphoSite, phosphoELM]
24. Binding partners, no direction known: NAA10 [HINT, HuRI, IntAct; PMID 33961781, 32296183]; PDS5A [HINT, IntAct; PMID 15837422, 21111234, 26496610]; SMC1A [HINT, IntAct; PMID 22885700, 23242214, 26496610, 33961781, 35271311]; STAG2 [HINT, Wang; PMID 29263825, 33961781, 35271311]; XRCC6 [HPRD, SPIKE; PMID 16169070]

Intercellular roles and location: intracellular